Type: protein
Organism: Homo sapiens

Targets:
- [this protein] up-regulates the quantity of 2-oxoglutarate(2-) (small molecule) by chemical modification. PMID 31422819
- [this protein] up-regulates the quantity of L-aspartate(1-) (small molecule) by chemical modification. PMID 31422819
- [this protein] up-regulates the quantity of L-glutamate(1-) (small molecule) by chemical modification. PMID 31422819
- [this protein] up-regulates the quantity of oxaloacetate(2-) (small molecule) by chemical modification. PMID 31422819
- [this protein] down-regulates the quantity of 2-oxoglutarate(2-) (small molecule) by chemical modification. PMID 31422819
- [this protein] down-regulates the quantity of L-aspartate(1-) (small molecule) by chemical modification. PMID 31422819
- [this protein] down-regulates the quantity of L-glutamate(1-) (small molecule) by chemical modification. PMID 31422819
- [this protein] down-regulates the quantity of glutamic acid (small molecule) by chemical modification. PMID 31422819
- [this protein] down-regulates the quantity of oxaloacetate(2-) (small molecule) by chemical modification. PMID 31422819

Regulator: GOT2
Identifier: P00505
Protein name: Aspartate aminotransferase, mitochondrial